Lomustine
Rattus norvegicus, Comparative Toxicogenomics Database, MeSH D008130

Effects on cell and tissue processes:
- Lomustine results in decreased membrane lipid catabolic process, in Neuroglia (PMID 7590100)
- Lomustine results in increased membrane lipid catabolic process, in Brain (PMID 7590100)
